Curated chemical-gene interactions, Comparative Toxicogenomics Database
Organism: Homo sapiens

The compound results in decreased expression of mRNA:
- MMP2, MMP9 (PMID 27807932)

The compound results in decreased expression of protein:
- MMP2, MMP9 (PMID 27807932)

Interactions in context:
- MAPK11 protein promotes the reaction [the compound results in decreased expression of MMP2 mRNA] (PMID 27807932)
- MAPK11 protein promotes the reaction [the compound results in decreased expression of MMP2 protein] (PMID 27807932)
- MAPK11 protein promotes the reaction [the compound results in decreased expression of MMP9 mRNA] (PMID 27807932)
- MAPK11 protein promotes the reaction [the compound results in decreased expression of MMP9 protein] (PMID 27807932)
- MAPK14 protein promotes the reaction [the compound results in decreased expression of MMP2 mRNA] (PMID 27807932)
- MAPK14 protein promotes the reaction [the compound results in decreased expression of MMP2 protein] (PMID 27807932)
- MAPK14 protein promotes the reaction [the compound results in decreased expression of MMP9 mRNA] (PMID 27807932)
- MAPK14 protein promotes the reaction [the compound results in decreased expression of MMP9 protein] (PMID 27807932)
- [Protein Kinase Inhibitors results in decreased activity of MAPK14 protein] inhibits the reaction [the compound results in decreased expression of MMP2 mRNA] (PMID 27807932)
- [Protein Kinase Inhibitors results in decreased activity of MAPK14 protein] inhibits the reaction [the compound results in decreased expression of MMP2 protein] (PMID 27807932)
- [Protein Kinase Inhibitors results in decreased activity of MAPK14 protein] inhibits the reaction [the compound results in decreased expression of MMP9 mRNA] (PMID 27807932)
- [Protein Kinase Inhibitors results in decreased activity of MAPK14 protein] inhibits the reaction [the compound results in decreased expression of MMP9 protein] (PMID 27807932)
- 4-(4-fluorophenyl)-2-(4-hydroxyphenyl)-5-(4-pyridyl)imidazole inhibits the reaction [the compound results in decreased expression of MMP2 mRNA] (PMID 27807932)
- 4-(4-fluorophenyl)-2-(4-hydroxyphenyl)-5-(4-pyridyl)imidazole inhibits the reaction [the compound results in decreased expression of MMP2 protein] (PMID 27807932)
- SB 203580 inhibits the reaction [the compound results in decreased expression of MMP2 protein] (PMID 27807932)
- 4-(4-fluorophenyl)-2-(4-hydroxyphenyl)-5-(4-pyridyl)imidazole inhibits the reaction [the compound results in decreased expression of MMP9 mRNA] (PMID 27807932)
- 4-(4-fluorophenyl)-2-(4-hydroxyphenyl)-5-(4-pyridyl)imidazole inhibits the reaction [the compound results in decreased expression of MMP9 protein] (PMID 27807932)
- SB 203580 inhibits the reaction [the compound results in decreased expression of MMP9 protein] (PMID 27807932)

Effects on cell and tissue processes:
- 4-(4-fluorophenyl)-2-(4-hydroxyphenyl)-5-(4-pyridyl)imidazole inhibits the reaction [the compound results in increased negative regulation of cell migration], in Colon, Cell Line, Tumor (PMID 27807932)
- MAPK11 protein promotes the reaction [the compound results in increased negative regulation of cell migration], in Colon, Cell Line, Tumor (PMID 27807932)
- MAPK14 protein promotes the reaction [the compound results in increased negative regulation of cell migration], in Colon, Cell Line, Tumor (PMID 27807932)
- [Protein Kinase Inhibitors results in decreased activity of MAPK14 protein] inhibits the reaction [the compound results in increased negative regulation of cell migration], in Colon, Cell Line, Tumor (PMID 27807932)
- the compound results in increased negative regulation of cell migration, in Colon, Cell Line, Tumor (PMID 27807932)
- the compound results in increased negative regulation of cell population proliferation, in Colon, Cell Line, Tumor (PMID 27807932)
- the compound results in increased positive regulation of p38MAPK cascade, in Colon, Cell Line, Tumor (PMID 27807932)

Compound: taiwanin E (MeSH C000602275)
